hydratropic acid
Homo sapiens, Comparative Toxicogenomics Database, MeSH C013025

Interactions in context:
- UGT1A10 protein results in increased glucuronidation of hydratropic acid (PMID 15117964)
- UGT1A3 protein results in increased glucuronidation of hydratropic acid (PMID 15117964)
- UGT1A7 protein results in increased glucuronidation of hydratropic acid (PMID 15117964)
- UGT1A8 protein results in increased glucuronidation of hydratropic acid (PMID 15117964)
